Curated chemical-gene interactions, Comparative Toxicogenomics Database
Organism: Rattus norvegicus

Interactions in context:
- the compound inhibits the reaction [Rotenone results in decreased expression of NEFL mRNA] (PMID 31969611)
- Cyclosporine affects the reaction [resiniferatoxin affects the reaction [[Sodium Chloride co-treated with the compound] results in increased activity of TRPV1 protein]] (PMID 19553475)
- Ionomycin inhibits the reaction [resiniferatoxin affects the reaction [[Sodium Chloride co-treated with the compound] results in increased activity of TRPV1 protein]] (PMID 19553475)
- N-(3-methoxyphenyl)-4-chlorocinnamanilide inhibits the reaction [resiniferatoxin affects the reaction [[Sodium Chloride co-treated with the compound] results in increased activity of TRPV1 protein]] (PMID 19553475)
- resiniferatoxin affects the reaction [[Sodium Chloride co-treated with the compound] results in increased activity of TRPV1 protein] (PMID 19553475)
- [Sodium Chloride co-treated with the compound] results in increased activity of TRPV1 protein (PMID 19553475)
- Tacrolimus affects the reaction [resiniferatoxin affects the reaction [[Sodium Chloride co-treated with the compound] results in increased activity of TRPV1 protein]] (PMID 19553475)
- Tetradecanoylphorbol Acetate affects the reaction [resiniferatoxin affects the reaction [[Sodium Chloride co-treated with the compound] results in increased activity of TRPV1 protein]] (PMID 19553475)

Effects on cell and tissue processes:
- the compound inhibits the reaction [[[Aldosterone co-treated with Mifepristone] results in increased abundance of Mineralocorticoids] which results in increased positive regulation of sodium ion transport], in Kidney Tubules, Collecting, Cells, Cultured (PMID 1328298)
- the compound inhibits the reaction [[[Dexamethasone co-treated with Spironolactone] results in increased abundance of Glucocorticoids] which results in increased positive regulation of sodium ion transport], in Kidney Tubules, Collecting, Cells, Cultured (PMID 1328298)
- the compound inhibits the reaction [Terbutaline results in increased regulation of cell size], in Fetus, Lung, Epithelial Cells (PMID 8661497)
- the compound promotes the reaction [Colforsin results in decreased regulation of cell size], in Fetus, Lung, Epithelial Cells (PMID 8661497)

Compound: benzamil (MeSH C013407)
